Organism: Arabidopsis thaliana
Source: AraCyc PMN 17

Steps:
1. benzoyl-CoA + propan-1-ol => propyl benzoate + coenzyme A (EC 2.3.1.84)
   no enzyme is linked to this step in the database
2. propanoyl-CoA + ethanol => ethyl propanoate + coenzyme A (EC 2.3.1.84)
   no enzyme is linked to this step in the database
3. acetyl-CoA + propan-1-ol => propyl acetate + coenzyme A (EC 2.3.1.84)
   no enzyme is linked to this step in the database
4. propanoyl-CoA + butan-1-ol => butyl propanoate + coenzyme A (EC 2.3.1.84)
   no enzyme is linked to this step in the database
5. benzoyl-CoA + butan-1-ol => butyl benzoate + coenzyme A (EC 2.3.1.84)
   no enzyme is linked to this step in the database
6. benzyl alcohol + benzoyl-CoA => benzyl benzoate + coenzyme A (EC 2.3.1.196)
   no enzyme is linked to this step in the database
7. butan-1-ol + acetyl-CoA => butyl acetate + coenzyme A (EC 2.3.1.84)
   no enzyme is linked to this step in the database

Pathway name: volatile esters biosynthesis (during fruit ripening)

Identifier: PWY-6801
Pathway class: Metabolic Clusters; Phenylpropanoid Derivative Biosynthesis
Linked pathways: benzoyl-CoA -> benzoyl-CoA biosynthesis
References: PMID 9177311, 21450321, 20189207

Summary:
Supporting evidence for this pathway in Arabidopsis thaliana col: Enzyme(s) that catalyzes one or more of the key reactions in this pathway were predicted in Arabidopsis thaliana col. Summary from MetaCyc: The plant hormone ethylene plays an important role in the fruit ripening stages of climacteric fruits. It triggers the formation of complex sets of flavor and aroma volatiles at specific stages of fruit ripening [PMID 9177311]. In kiwi fruits, volatile esters are formed by the action of acyltransferases belonging to BAHD (benzyl alcohol-acetyl-, anthocyanin-O-hydroxy-cinnamoyl-, anthranilate-N-hydroxycinnamoyl/benzoyl-, deacetyl-vindoline) superfamily. The BAHD proteins use Coenzyme A (CoA)-thioesters as acyl donors, and one sub group of alcohol acyltransferases produce volatile esters that are associated with fruity aroma. The alcohol acylation of ripening specific acyltransferases was molecularly analyzed [PMID 21450321]. The fruit ester profiles of the kiwifruit cultivars reach peak levels at the soft end of their eating firmness stage [PMID 9177311]. Methylsulfanyl alkanoate and benzoate esters are part of the volatile profiles of kiwifruit [PMID 20189207]. ethanol is the major alcohol detected in kiwi cultivars and nearly 50% of volatile esters are ethyl esters. About this pathway The changes of volatile profiles in response to ethylene is well researched, and the above pathway documents the volatile ester formation during specific fruit ripening stages. The substrate preferences of several alcohol acyltransferases (AAT) of kiwifruit was analyzed and found to be variable. AT16 possessed benzoyl-CoA:alcohol O-acyltransferase activity and AT9 catalyzed mostly acetyl-CoA- and propanoyl-CoA- alcohol O-acyltransferase activities. Although ethanol is the main alcohol in ripe kiwifruit, AT16 and AT9 were more reactive in vitro with butan-1-ol than with ethanol [PMID 21450321].
